Oxidized Latia luciferin (cpd02224) in ModelSEED biochemistry

formula C13H22O, charge 0, mass 194.0; SMILES CC(=O)CCC1=C(C)CCCC1(C)C; InChIKey QJJDNZGPQDGNDX-UHFFFAOYSA-N

Synonyms: 4-(2,6,6-trimethylcyclohex-1-en-1-yl)butan-2-one; 7,8-dihydro-beta-ionone; Latia oxyluciferin; dihydro-beta-ionone

KEGG C03527; MetaCyc OXIDIZED-LATIA-LUCIFERIN; ChEBI 18015

Formed in:
- 2 O2 + Latia luciferin + AH2 <=> H2O + CO2 + Formate + Oxidized Latia luciferin + A + hn (rxn06521, EC 1.14.99.21)
- 2 O2 + Latia luciferin + Donor-H2 <=> H2O + CO2 + Formate + H+ + Oxidized Latia luciferin + hn + Acceptor (rxn17132, EC 1.14.99.21)
- 2 O2 + Latia luciferin + Donor-H2 <=> H2O + CO2 + Formate + H+ + Oxidized Latia luciferin + 2 Sulfur-Acceptors (rxn48774)